# NEK6

Organism: Xenopus laevis
Source: iPTMnet
Note: the organism is that of the substrates

Substrates (phosphorylation sites) (2):
- kif11-a: S1046 (UniProt); PMID 19001501
- kif11.S (kinesin family member 11 S homeolog): S1046 (UniProt); PMID 19001501
